Organism: Schizosaccharomyces pombe
Source: Gene Ontology annotations (PomBase)

Targets (27):
- snf21 (SPAC1250.01), RSC-type complex ATPase Snf21: target of RNA polymerase II cis-regulatory region sequence-specific DNA binding, high-throughput direct assay, PMID 40015273
- erf1 (SPAC1834.01), cytoplasmic translation release factor class I eRF1: target of RNA polymerase II cis-regulatory region sequence-specific DNA binding, high-throughput direct assay, PMID 40015273
- aro1 (SPAC1834.02), multifunctional aromatic polypeptide Aro1: target of RNA polymerase II cis-regulatory region sequence-specific DNA binding, high-throughput direct assay, PMID 40015273
- edc1 (SPAC18G6.09c), protein Edc1: target of RNA polymerase II cis-regulatory region sequence-specific DNA binding, high-throughput direct assay, PMID 40015273
- lem2 (SPAC18G6.10), LEM domain nuclear inner membrane protein Heh1/Lem2: target of RNA polymerase II cis-regulatory region sequence-specific DNA binding, high-throughput direct assay, PMID 40015273
- SPOM_SPAC26F1.11 (SPAC26F1.11), uncharacterized protein: target of RNA polymerase II cis-regulatory region sequence-specific DNA binding, high-throughput direct assay, PMID 40015273
- rog1 (SPAC4A8.10), lipase: target of RNA polymerase II cis-regulatory region sequence-specific DNA binding, high-throughput direct assay, PMID 40015273
- acp2 (SPAC631.01c), F-actin-capping protein beta subunit acp2: target of RNA polymerase II cis-regulatory region sequence-specific DNA binding, high-throughput direct assay, PMID 40015273
- bdf2 (SPAC631.02), bromodomain-containing protein: target of RNA polymerase II cis-regulatory region sequence-specific DNA binding, high-throughput direct assay, PMID 40015273
- rrg9 (SPAC6B12.06c), protein Rrg9: target of RNA polymerase II cis-regulatory region sequence-specific DNA binding, high-throughput direct assay, PMID 40015273
- pqr1 (SPAC6B12.07c), ubiquitin-protein ligase E3: target of RNA polymerase II cis-regulatory region sequence-specific DNA binding, high-throughput direct assay, PMID 40015273
- SPOM_SPAPB15E9.06 (SPAPB15E9.06), uncharacterized protein: target of RNA polymerase II cis-regulatory region sequence-specific DNA binding, high-throughput direct assay, PMID 40015273
- dys1 (SPBC1271.04c), eIF-5A-deoxyhypusine synthase: target of RNA polymerase II cis-regulatory region sequence-specific DNA binding, high-throughput direct assay, PMID 40015273
- ckb2 (SPBC2G5.02c), CK2 family regulatory subunit protein: target of RNA polymerase II cis-regulatory region sequence-specific DNA binding, high-throughput direct assay, PMID 40015273
- hsp16 (SPBC3E7.02c), heat shock protein Hsp16: target of RNA polymerase II cis-regulatory region sequence-specific DNA binding, high-throughput direct assay, PMID 40015273
- aps2 (SPBC685.04c), AP-2 adaptor complex subunit Aps2: target of RNA polymerase II cis-regulatory region sequence-specific DNA binding, high-throughput direct assay, PMID 40015273
- rbd3 (SPBP4H10.10), mitochondrial rhomboid family peptidase Rbd3: target of RNA polymerase II cis-regulatory region sequence-specific DNA binding, high-throughput direct assay, PMID 40015273
- SPOM_SPNCRNA.1017 (SPNCRNA.1017), ncRNA: target of RNA polymerase II cis-regulatory region sequence-specific DNA binding, high-throughput direct assay, PMID 40015273
- SPOM_SPNCRNA.1046 (SPNCRNA.1046), ncRNA: target of RNA polymerase II cis-regulatory region sequence-specific DNA binding, high-throughput direct assay, PMID 40015273
- SPOM_SPNCRNA.1054 (SPNCRNA.1054), ncRNA: target of RNA polymerase II cis-regulatory region sequence-specific DNA binding, high-throughput direct assay, PMID 40015273
- aal1 (SPNCRNA.1530), ncRNA: target of RNA polymerase II cis-regulatory region sequence-specific DNA binding, high-throughput direct assay, PMID 40015273
- SPOM_SPNCRNA.1540 (SPNCRNA.1540), ncRNA: target of RNA polymerase II cis-regulatory region sequence-specific DNA binding, high-throughput direct assay, PMID 40015273
- SPOM_SPNCRNA.1542 (SPNCRNA.1542), ncRNA: target of RNA polymerase II cis-regulatory region sequence-specific DNA binding, high-throughput direct assay, PMID 40015273
- SPOM_SPNCRNA.1552 (SPNCRNA.1552), ncRNA: target of RNA polymerase II cis-regulatory region sequence-specific DNA binding, high-throughput direct assay, PMID 40015273
- SPOM_SPNCRNA.401 (SPNCRNA.401), ncRNA: target of RNA polymerase II cis-regulatory region sequence-specific DNA binding, high-throughput direct assay, PMID 40015273
- SPOM_SPNCRNA.540 (SPNCRNA.540), ncRNA: target of RNA polymerase II cis-regulatory region sequence-specific DNA binding, high-throughput direct assay, PMID 40015273
- snu6 (SPSNRNA.06), ncRNA: target of RNA polymerase II cis-regulatory region sequence-specific DNA binding, high-throughput direct assay, PMID 40015273

Regulon: rsv2 regulon
Regulator gene: SPBC1105.14, DNA-binding transcription factor Rsv2
